NADPH regeneration

Organism: Homo sapiens
Source: Reactome R-HSA-389542; GO: NADPH regeneration (GO:0006740)

The conversion of isocitrate to 2-oxoglutarate (alpha-ketoglutarate) with the concomitant synthesis of NADPH from NADP+ is thought to play a significant role in supplying NADPH for other reactions in both the cytosol and the peroxisome (Geisbrecht and Gould 1999). The activity of H6PD (Hexose-6-phosphate dehydrogenase) is thought to play a role in maintaining NADP+ : NADPH balance within the endoplasmic reticulum (Zielinska et al. 2011).
References, PMID: 10521434, 21146583

Parent pathway: Metabolism of cofactors

Steps in order:

Reaction 1: ACO1:4Fe-4S isomerises CIT to ISCIT
Reaction: Citrate → ISCIT
Location: cytosol
Catalyst: ACO1:4Fe-4S, aconitate hydratase activity (EC 4.2.1.3)
Cytoplasmic aconitate hydratase (ACO1, iron regulatory protein 1, IRP1) functions either as an RNA binding protein that regulates the uptake, sequestration, and utilisation of iron or an enzyme that isomerises citrate to isocitrate, depending on changes in cellular iron levels. Under iron-replete conditions, ACO1 binds the cofactor 4Fe-4S cluster and acts as an aconitase, isomerising citrate (CIT) to isocitrate (ISCIT) (Kaptain et al. 1991, Philpott et al. 1994, Dupuy et al. 2006).
Where:
  ISCIT = D-threo-isocitrate(3-)
  ACO1:4Fe-4S = complex of 4Fe-4S, ACO1
References, PMID: 25550467, 1946430, 8041788, 16407072
Follows, from another pathway: ACO1 binds 4Fe-4S (in Iron uptake and transport)
Followed by: step 2, step 4

Reaction 2: Exchange of isocitrate and 2-oxoglutarate across the peroxisomal membrane
Reaction: ISCIT [cytosol] + 2OG [peroxisomal matrix] → ISCIT [peroxisomal matrix] + 2OG [cytosol]
Catalyst: isocitrate-oxoglutarate transporter [peroxisomal membrane], carboxylic acid transmembrane transporter activity
A specific transport process that exchanges 2-oxoglutarate for isocitrate across a lipid membrane has been reconstituted in vitro with proteins purified from bovine peroxisomal membranes. The specific protein or proteins that mediate this transport process have not yet been identified in any mammalian system, however (Visser et al. 2006).
Where:
  2OG = 2-oxoglutarate(2-)
References, PMID: 16919238
Followed by: step 3

Reaction 3: isocitrate + NADP+ => 2-oxoglutarate + CO2 + NADPH + H+
Reaction: NADP+ + ISCIT → CO2 + NADPH + H+ + 2OG
Location: peroxisomal matrix
Catalyst: IDH1 dimer, isocitrate dehydrogenase (NADP+) activity (EC 1.1.1.42)
Peroxisomal IDH1 (isocitrate dehydrogenase 1) homodimer catalyzes the reaction of isocitrate and NADP+ to form 2-oxoglutarate, CO2, and NADPH + H+. The same enzyme can also localize to the cytosol in at least some cell types (Geisbrecht and Gould 1999; Xu et al. 2004).
Where:
  IDH1 dimer = complex of 2 IDH1
References, PMID: 10521434, 15173171
Followed by: step 2
Leads on, in another pathway, to: phytanoyl-CoA + 2-oxoglutarate + O2 => 2-hydroxyphytanoyl-CoA + succinate + CO2 (in Alpha-oxidation of phytanate)

Reaction 4: isocitrate + NADP+ => 2-oxoglutarate + CO2 + NADPH + H+
Reaction: ISCIT + NADP+ → NADPH + CO2 + 2OG + H+
Location: cytosol
Catalyst: IDH1 dimer, isocitrate dehydrogenase (NADP+) activity (EC 1.1.1.42)
Cytosolic IDH1 (isocitrate dehydrogenase 1) homodimer catalyzes the reaction of isocitrate and NADP+ to form 2-oxoglutarate, CO2, and NADPH + H+. The same enzyme can also localize to peroxisomes (Geisbrecht and Gould 1999; Xu et al. 2004).
IDH1 doesn't seem to be part of a hypothetical cytosolic TCA cycle because its product 2-OG would have to be reimported into the mitochondrial matrix. However, the only known transporter of 2-OG, SLC25A12, mainly exports it in exchange with oxoadipate under normal physiological conditions (Fiermonte et al., 2001).
References, PMID: 11083877, 10521434, 15173171

Genes (2): ACO1, IDH1